# Neuronal nicotinic acetylcholine receptor complex, alpha3-alpha5-beta4
Organism: Homo sapiens
Complex Portal accession: CPX-210
Also called: neuronal nicotinic acetylcholine-gated receptor-channel complex; neuronal nicotinic cholinergic receptor complex; neuronal acetylcholine receptor; alpha3-beta4; neuronal nicotinic acetylcholine-gated ion channel complex; neuronal nicotinic acetylcholine-gated cation channel complex; neuronal nicotinic acetylcholine-gated receptor complex; ionotropic acetylcholine receptor complex
Assembly: Heteropentamer

A ligand-gated ion channel receptor complex that is sensitive to endogenous achetylcholine and exogenous nicotinic agents. Ligand binding causes a conformational change of the receptor resulting in the formation of a pore that is permeable to Na+ and/or Ca2+ (inward) and K+ (outward) thereby depolarising the neuron. Mediates fast, short-lived, predominantly post-synaptic (PMID:8461135) transmission of neurotransmitters. alpha5 subunit increases burst duration and rate of desensitization compared to alpha3-beta2 variant. Mainly found in autonomic or ciliary ganglia (and chick retina). Upregulated by pro-inflammatory cytokines, like TNF-alpha.

Properties: Pentamer with stoichiometryof 2x alpha3-2x beta4-1x alpha5. The alpha subunit always supplies the ‘plus’-side of the ligand binding interface and determines ligand affinity whilst any subunit can supply the ‘minus’-binding side which determines ligand selectivity. At least two ligand binding sides are present. The alpha5 subunit can only occupy the 5th position and does not contribute to the ligand binding interfaces. Each subunit has four transmembrane domains and the transmembrane domains 2 line the channel influencing channel conductance and ion selectivity. Signal sequences guide cotranslational assembly in the ER membrane. Palmitoylation of cysteine residues during assembly influence cell-specific expression on the plasma membrane. N-linked, NH2-terminal glycosylation is required for insertion into the plasma membrane. Phosphorylation of the cytoplasmic loop regulates assembly, expression and function. MW ~290 kD for pentamer.

Gene Ontology: acetylcholine-gated cation channel activity (GO:0022848); membrane depolarization (GO:0051899); nicotinic acetylcholine-gated receptor-channel complex (GO:0005892); acetylcholine binding (GO:0042166)

Components:
1. CHRNA5 processed chain (Neuronal acetylcholine receptor subunit alpha-5, UniProt P30532-PRO_0000000356), 1 copy
2. CHRNB4 processed chain (Neuronal acetylcholine receptor subunit beta-4, UniProt P30926-PRO_0000000389), 2 copies
3. CHRNA3 processed chain (Neuronal acetylcholine receptor subunit alpha-3, UniProt P32297-PRO_0000000346), 2 copies

Ligands: acetylcholine (CHEBI:15355); nicotine (CHEBI:18723)
Disease: Susceptibility to develop lung cancer [EFO:0001071]; Susceptibility to nicotine dependence [EFO:0003768]: Long term nicotine use can lead to neural adaptation either through post-translational upregulation of receptors at the plasma membrane, especially the high-affinity alpha4-beta2 type, or desensitisation or permanent inactivation affecting endogenous acetylcholine activation and pre-synaptic dopamine release. Related to an alpha5-D398N mutation.
Rhea reactions: RHEA:29463, RHEA:29671, RHEA:34963
Reactome: R-HSA-629582
ChEMBL targets: CHEMBL3137273
Evidence: biological system reconstruction evidence based on orthology evidence used in manual assertion (ECO:0005544)
References: PMID 8663494, PMID 10353988, PMID 25460185, PMID 7876208, PMID 19126755, PMID 19481063